p38 MAPK signaling pathway that is involved with pituitary adenoma nitroproteins
Signaling pathway networks mined from human pituitary adenoma proteomics data. Xianquan Zhan, et al. BMC Med Genomics. 2010;3:13-13. PMC2884164, F13

p38 MAPK signaling pathway that is involved with pituitary adenoma nitroproteins. A gray label denotes an identified protein. The various shapes of nodes denote the different functions. A duplicated shape means this node contains multiple components. An arrow denotes the pathway direction. A line with a small circle denotes a biological result.
